Organism: Vibrio parahaemolyticus RIMD 2210633
Source: RegPrecise 3
Regulator type: RNA regulatory element
Size: 1 genes in 1 operons
Method: comparative genomics reconstruction; positions are relative to the first gene's start codon

Regulated operons:
Operon ykkC
  Element: AGTGAGGACGACCTC... at -66 (score 49)
  ykkC (VPA0756): Quaternary ammonium compound-resistance protein sugE

Regulon: mini-ykkC regulon
Biological process: Multidrug resistance
Regulator family: RF01068
Regulog: mini-ykkC - Vibrionales
